ammonium 2,3,3,3-tetrafluoro-2-(heptafluoropropoxy)-propanoate
Danio rerio, Comparative Toxicogenomics Database, MeSH C000611729

Ammonium 2,3,3,3-tetrafluoro-2-(heptafluoropropoxy)-propanoate affects the expression of mRNA:
- amh, bmp15, cyp19a1a, dmrt1, esr2b, foxl2a, sox9a, sox9b (PMID 39536898)

Ammonium 2,3,3,3-tetrafluoro-2-(heptafluoropropoxy)-propanoate results in decreased expression of mRNA:
- atp1b2b, mt-co2, mt-co3, ctsbb, mt-cyb, laptm4b (PMID 36356740)
- gata4 (PMID 39536898)

Ammonium 2,3,3,3-tetrafluoro-2-(heptafluoropropoxy)-propanoate results in increased expression of mRNA:
- esr1, vtg1, wnt4 (PMID 39536898)

Interactions in context:
- [ammonium 2,3,3,3-tetrafluoro-2-(heptafluoropropoxy)-propanoate co-treated with perfluorooctanoic acid] results in decreased expression of ATP1B2B mRNA (PMID 36356740)
- [ammonium 2,3,3,3-tetrafluoro-2-(heptafluoropropoxy)-propanoate co-treated with perfluorooctanoic acid] results in decreased expression of COX2 mRNA (PMID 36356740)
- [ammonium 2,3,3,3-tetrafluoro-2-(heptafluoropropoxy)-propanoate co-treated with perfluorooctanoic acid] results in decreased expression of COX3 mRNA (PMID 36356740)
- [ammonium 2,3,3,3-tetrafluoro-2-(heptafluoropropoxy)-propanoate co-treated with perfluorooctanoic acid] results in decreased expression of CTSBB mRNA (PMID 36356740)
- [ammonium 2,3,3,3-tetrafluoro-2-(heptafluoropropoxy)-propanoate co-treated with perfluorooctanoic acid] results in decreased expression of CYTB mRNA (PMID 36356740)
- [ammonium 2,3,3,3-tetrafluoro-2-(heptafluoropropoxy)-propanoate co-treated with perfluorooctanoic acid] results in decreased expression of LAPTM4B mRNA (PMID 36356740)

Effects on cell and tissue processes:
- ammonium 2,3,3,3-tetrafluoro-2-(heptafluoropropoxy)-propanoate results in increased acetate biosynthetic process, in Embryo, Nonmammalian (PMID 32540561)
- ammonium 2,3,3,3-tetrafluoro-2-(heptafluoropropoxy)-propanoate results in increased alanine biosynthetic process, in Embryo, Nonmammalian (PMID 32540561)
- ammonium 2,3,3,3-tetrafluoro-2-(heptafluoropropoxy)-propanoate results in increased amino-acid betaine biosynthetic process, in Embryo, Nonmammalian (PMID 32540561)
- ammonium 2,3,3,3-tetrafluoro-2-(heptafluoropropoxy)-propanoate results in increased choline biosynthetic process, in Embryo, Nonmammalian (PMID 32540561)
- ammonium 2,3,3,3-tetrafluoro-2-(heptafluoropropoxy)-propanoate results in decreased cysteine biosynthetic process, in Embryo, Nonmammalian (PMID 32540561)
- [ammonium 2,3,3,3-tetrafluoro-2-(heptafluoropropoxy)-propanoate co-treated with perfluorooctanoic acid] results in decreased embryo development ending in birth or egg hatching, in Embryo, Nonmammalian (PMID 36356740)
- ammonium 2,3,3,3-tetrafluoro-2-(heptafluoropropoxy)-propanoate results in decreased embryo development ending in birth or egg hatching, in Embryo, Nonmammalian (PMID 36356740)
- ammonium 2,3,3,3-tetrafluoro-2-(heptafluoropropoxy)-propanoate results in decreased glutamate biosynthetic process, in Embryo, Nonmammalian (PMID 32540561)
- ammonium 2,3,3,3-tetrafluoro-2-(heptafluoropropoxy)-propanoate results in increased glutamine biosynthetic process, in Embryo, Nonmammalian (PMID 32540561)
- ammonium 2,3,3,3-tetrafluoro-2-(heptafluoropropoxy)-propanoate results in decreased glutathione biosynthetic process, in Embryo, Nonmammalian (PMID 32540561)
- ammonium 2,3,3,3-tetrafluoro-2-(heptafluoropropoxy)-propanoate results in increased negative regulation of embryonic development, in Embryo, Nonmammalian (PMID 32540561)
- ammonium 2,3,3,3-tetrafluoro-2-(heptafluoropropoxy)-propanoate results in increased negative regulation of locomotion involved in locomotory behavior, in Embryo, Nonmammalian (PMID 32540561)
- [ammonium 2,3,3,3-tetrafluoro-2-(heptafluoropropoxy)-propanoate results in increased positive regulation of detection of glucose] which affects the abundance of Glucose, in Embryo, Nonmammalian (PMID 32540561)
- ammonium 2,3,3,3-tetrafluoro-2-(heptafluoropropoxy)-propanoate results in increased proline biosynthetic process, in Embryo, Nonmammalian (PMID 32540561)
- ammonium 2,3,3,3-tetrafluoro-2-(heptafluoropropoxy)-propanoate results in increased pyruvate biosynthetic process, in Embryo, Nonmammalian (PMID 32540561)
- ammonium 2,3,3,3-tetrafluoro-2-(heptafluoropropoxy)-propanoate inhibits the reaction [[Tetradecanoylphorbol Acetate results in increased respiratory burst] which results in increased abundance of Reactive Oxygen Species], in Embryo, Nonmammalian (PMID 36788734)
- ammonium 2,3,3,3-tetrafluoro-2-(heptafluoropropoxy)-propanoate affects spinal cord development, in Embryo, Nonmammalian (PMID 36356740)
- [ammonium 2,3,3,3-tetrafluoro-2-(heptafluoropropoxy)-propanoate co-treated with perfluorooctanoic acid] affects spinal cord development, in Embryo, Nonmammalian (PMID 36356740)
- ammonium 2,3,3,3-tetrafluoro-2-(heptafluoropropoxy)-propanoate results in increased taurine biosynthetic process, in Embryo, Nonmammalian (PMID 32540561)
- ammonium 2,3,3,3-tetrafluoro-2-(heptafluoropropoxy)-propanoate results in increased tyrosine biosynthetic process, in Embryo, Nonmammalian (PMID 32540561)
- ammonium 2,3,3,3-tetrafluoro-2-(heptafluoropropoxy)-propanoate results in increased valine biosynthetic process, in Embryo, Nonmammalian (PMID 32540561)
